Possible Homo sapiens genes, matched automatically to the figure's text: IFNR, TYK2, JAK1, JAK2, TRADD, TRAF2

Caption: Mechanisms underlying interferon (IFN) and tumor necrosis factor (TNF)-α synergistic/antagonistic actions in airway resident cells. Based on studies performed in other cell types as well as in airway smooth muscle (ASM) cells, it is possible to hypothesize that the dual inflammatory actions induced by IFN-γ/TNF-α combination may involve different molecular mechanisms including (1) changes in the expression and/or function of TNF-α or IFN receptor; (2) functional or physical interactions between IFN and TNF-α–dependent transcriptional factors, including IRF-1, NF-κB, and STAT1/2; or (3) direct activation of JAK/STATs pathway by TNF-α or via the autocrine secretion of IFN-β. All these mechanisms could play an essential role in determining the final biological activities of IFNs in asthma.
Paper: Airway Smooth Muscle Cell as an Inflammatory Cell. Omar Tliba, et al. Proc Am Thorac Soc. 2008 Jan 1;5(1):106-112. PMC2645295, Figure 1.
Pathway figure: Airway Smooth Muscle Cell as an Inflammatory Cell
